RHEA:48324: a ganglioside GD1b + GDP-beta-L-fucose = a ganglioside Fuc-GD1b + GDP + H(+)

Left side:
- a ganglioside GD1b [β-D-galactosyl-(1→3)-N-acetyl-β-D-galactosaminyl-(1→4)-[α-N-acetylneuraminosyl-(2→8)-α-N-acetylneuraminosyl-(2→3)]-β-D-galactosyl-(1→4)-β-D-glucosyl-(1↔1')-ceramide(2−)]: CHEBI:82939; formula C52H82N4O39R2, charge -2; SMILES *C(=O)N[C@@H](CO[C@@H]1O[C@H](CO)[C@@H](O[C@@H]2O[C@H](CO)[C@H](O[C@@H]3O[C@H](CO)[C@H](O)[C@H](O[C@@H]4O[C@H](CO)[C@H](O)[C@H](O)[C@H]4O)[C@H]3NC(C)=O)[C@H](O[C@]3(C(=O)[O-])C[C@H](O)[C@@H](NC(C)=O)[C@H]([C@H](O)[C@@H](CO)O[C@]4(C(=O)[O-])C[C@H](O)[C@@H](NC(C)=O)[C@H]([C@H](O)[C@H](O)CO)O4)O3)[C@H]2O)[C@H](O)[C@H]1O)[C@@H](*)O
- GDP-beta-L-fucose [GDP-β-L-fucose(2−)]: CHEBI:57273; formula C16H23N5O15P2, charge -2; SMILES C[C@@H]1O[C@H](OP(=O)([O-])OP(=O)([O-])OC[C@H]2O[C@@H](n3cnc4c(=O)[nH]c(N)nc43)[C@H](O)[C@@H]2O)[C@@H](O)[C@H](O)[C@@H]1O
Right side:
- a ganglioside Fuc-GD1b [α-L-Fuc-(1→2)-β-D-Gal-(1→3)-β-D-GalNAc-(1→4)-[α-Neu5Ac-(2→8)-α-Neu5Ac-(2→3)]-β-D-Gal-(1→4)-β-D-Glc-(1↔1')-ceramide(2−)]: CHEBI:90265; formula C58H92N4O43R2, charge -2; SMILES *C(=O)N[C@@H](CO[C@@H]1O[C@H](CO)[C@@H](O[C@@H]2O[C@H](CO)[C@H](O[C@@H]3O[C@H](CO)[C@H](O)[C@H](O[C@@H]4O[C@H](CO)[C@H](O)[C@H](O)[C@H]4O[C@@H]4O[C@@H](C)[C@@H](O)[C@@H](O)[C@@H]4O)[C@H]3NC(C)=O)[C@H](O[C@]3(C(=O)[O-])C[C@H](O)[C@@H](NC(C)=O)[C@H]([C@H](O)[C@@H](CO)O[C@]4(C(=O)[O-])C[C@H](O)[C@@H](NC(C)=O)[C@H]([C@H](O)[C@H](O)CO)O4)O3)[C@H]2O)[C@H](O)[C@H]1O)[C@@H](*)O
- GDP [GDP(3−)]: CHEBI:58189; formula C10H12N5O11P2, charge -3; SMILES Nc1nc2c(ncn2[C@@H]2O[C@H](COP(=O)([O-])OP(=O)([O-])[O-])[C@@H](O)[C@H]2O)c(=O)[nH]1
- H(+) [hydron]: CHEBI:15378; formula H, charge 1; SMILES [H+]
Reaction SMILES (left to right): *C(=O)N[C@@H](CO[C@@H]1O[C@H](CO)[C@@H](O[C@@H]2O[C@H](CO)[C@H](O[C@@H]3O[C@H](CO)[C@H](O)[C@H](O[C@@H]4O[C@H](CO)[C@H](O)[C@H](O)[C@H]4O)[C@H]3NC(C)=O)[C@H](O[C@]3(C(=O)[O-])C[C@H](O)[C@@H](NC(C)=O)[C@]([H])([C@H](O)[C@@H](CO)O[C@]4(C(=O)[O-])C[C@H](O)[C@@H](NC(C)=O)[C@]([H])([C@H](O)[C@H](O)CO)O4)O3)[C@H]2O)[C@H](O)[C@H]1O)[C@@H](*)O.C[C@@H]1O[C@H](OP(=O)([O-])OP(=O)([O-])OC[C@H]2O[C@@H](N3/C=N\C4=C3N=C(N)NC4=O)[C@H](O)[C@@H]2O)[C@@H](O)[C@H](O)[C@@H]1O>>*C(=O)N[C@@H](CO[C@@H]1O[C@H](CO)[C@@H](O[C@@H]2O[C@H](CO)[C@H](O[C@@H]3O[C@H](CO)[C@H](O)[C@H](O[C@@H]4O[C@H](CO)[C@H](O)[C@H](O)[C@H]4O[C@@H]4O[C@@H](C)[C@@H](O)[C@@H](O)[C@@H]4O)[C@H]3NC(C)=O)[C@H](O[C@]3(C(=O)[O-])C[C@H](O)[C@@H](NC(C)=O)[C@]([H])([C@H](O)[C@@H](CO)O[C@]4(C(=O)[O-])C[C@H](O)[C@@H](NC(C)=O)[C@]([H])([C@H](O)[C@H](O)CO)O4)O3)[C@H]2O)[C@H](O)[C@H]1O)[C@@H](*)O.NC1=NC2=C(N=CN2[C@@H]2O[C@H](COP(=O)([O-])OP(=O)([O-])[O-])[C@@H](O)[C@H]2O)C(=O)N1.[H+]
Status: approved, chemically balanced.
General form of 1 reaction(s):
- a ganglioside GD1b (d18:1(4E)) + GDP-beta-L-fucose = a ganglioside Fuc-GD1b (d18:1(4E)) + GDP + H(+) (RHEA:77691)

Enzymes curated in Swiss-Prot (10 proteins, 10 organisms):
- Mus musculus (Mouse): Fut2, Galactoside alpha-(1,2)-fucosyltransferase 2 (Q9JL27; physiological direction left-to-right; experimental; PMID:11368156, PMID:14967068)
- Bos taurus (Bovine): FUT2, Galactoside alpha-(1,2)-fucosyltransferase 2 (Q28113; physiological direction left-to-right; by similarity)
- Gorilla gorilla gorilla (Western lowland gorilla): FUT2, Galactoside alpha-(1,2)-fucosyltransferase 2 (O77486; physiological direction left-to-right; by similarity)
- Homo sapiens (Human): FUT2, Galactoside alpha-(1,2)-fucosyltransferase 2 (Q10981; physiological direction left-to-right; by similarity)
- Hylobates lar (Lar gibbon) (White-handed gibbon): FUT2, Galactoside alpha-(1,2)-fucosyltransferase 2 (Q9TTC7; physiological direction left-to-right; by similarity)
- Oryctolagus cuniculus (Rabbit): FUT2, Galactoside alpha-(1,2)-fucosyltransferase 2 (Q10983; physiological direction left-to-right; by similarity)
- Pan troglodytes (Chimpanzee): FUT2, Galactoside alpha-(1,2)-fucosyltransferase 2 (O77485; physiological direction left-to-right; by similarity)
- Pongo pygmaeus (Bornean orangutan): FUT2, Galactoside alpha-(1,2)-fucosyltransferase 2 (O77487; physiological direction left-to-right; by similarity)
- Rattus norvegicus (Rat): Fut2, Galactoside alpha-(1,2)-fucosyltransferase 2 (Q10984; physiological direction left-to-right; by similarity)
- Sus scrofa (Pig): FUT2, Galactoside alpha-(1,2)-fucosyltransferase 2 (Q10982; physiological direction left-to-right; by similarity)

Literature: PMID:11368156
